MNXR164473: reaction in the MetaNetX namespace

Reaction: 2-hydroxy-2-(1H-indol-3-yl)acetonitrile + an oxidized flavin + H2O = (indol-3-yl)acetonitrile + a reduced flavin + O2
Not balanced or not checked.
Compounds:
- 2-hydroxy-2-(1H-indol-3-yl)acetonitrile (MNXM1100702; metacycM:CPD-21441), C10H8N2O, charge 0, SMILES N#CC(O)C1=CNC2=C1C=CC=C2
- an oxidized flavin (MNXM729100; chebi:60531), C12H8N4O2*, charge -1, SMILES [*]N1C2=CC(C)=C(C)C=C2N=C2C(=O)[N-]C(=O)N=C21
- H2O (WATER; mnx:WATER), H2O, charge 0, SMILES [H]O[H]
- (indol-3-yl)acetonitrile (MNXM1746; chebi:17566), C10H8N2, charge 0, SMILES N#CCC1=CNC2=C1C=CC=C2
- a reduced flavin (MNXM728238; chebi:62787), C12H11N4O2*, charge 0, SMILES [*]N1C2=CC(C)=C(C)C=C2NC2=C1NC(=O)NC2=O
- O2 (MNXM735438; chebi:15379), O2, charge 0, SMILES O=O

The same reaction in each source database:
- MetaCyc RXN-19839: (indol-3-yl)acetonitrile + dioxygen + a reduced [NADPH-hemoprotein reductase] => 2-hydroxy-2-(1H-indol-3-yl)acetonitrile + H2O + an oxidized [NADPH-hemoprotein reductase]
